# 1-phosphofructokinase (fruK, UniProt P0AEW9)

Organism: Escherichia coli K-12
Cofactors: Magnesium
EC: 2.7.1.56
Copies in the complex: 2

## Reactions catalysed
β-D-fructofuranose 1-phosphate + Adenosine triphosphate => Adenosine diphosphate + Hydrogen Ion + Fructose 1,6-bisphosphate